Pathway figure: Erythrocytes from patients with ST-elevation myocardial infarction induce cardioprotection through the purinergic P2Y13 receptor and nitric oxide signaling
Paper: Erythrocytes from patients with ST-elevation myocardial infarction induce cardioprotection through the purinergic P2Y13 receptor and nitric oxide signaling. Tong Jiao, et al. Basic Res Cardiol. 2022;117(1):46. PMC9481504, F6
Candidate Homo sapiens genes, from OCR of the figure and alias matching: RN7SL263P, ARHGEF12, NOS3, ENO4, SGCB, GUCY1A2, GUCY1A1, GUCY1B1, GUCY1B2, PRKG1, ATP8A2, P2RY13

Caption: Schematic illustration of the proposed signaling in RBCs from patients with STEMI. RBCs from patients with STEMI induce cardioprotective effects via a mechanism dependent on NOS activation and sGC. Activation of purinergic signaling by ATP via the P2Y13 receptor results in activation of the NO–sGC pathway within the RBCs which leads to the signaling of still unexplored mechanism(s) (dashed arrow) to activate PKG in the cardiomyocytes resulting in cardioprotection. ATP adenosine triphosphate, eNOS endothelial nitric oxide synthase, L-arg L-arginine, NO nitric oxide, PKG protein kinase G, RBCs red blood cells, sGC soluble guanylyl cyclase, STEMI ST-elevation myocardial infarction
